2-nitronaphthalene
Danio rerio, Comparative Toxicogenomics Database, MeSH C048317

Effects on cell and tissue processes:
- [2-nitronaphthalene affects larval behavior] which affects chemosensory behavior (PMID 29094189)
- 2-nitronaphthalene affects larval behavior (PMID 29094189)
- [2-nitronaphthalene affects larval behavior] which affects optomotor response (PMID 29094189)
